Organism: Photobacterium profundum (strain SS9)

Sub-pathway: (S)-ureidoglycolate from allantoate (aminidohydrolase route)
Step 1 of 1: Probable allantoicase, gene alc (PBPRA2261), UniProt Q6LPX9, EC 3.5.3.4
  allantoate + H2O = (S)-ureidoglycolate + urea [RHEA:11016]
  Evidence for the pathway: by sequence model

Pathway: (S)-allantoin degradation (nitrogen metabolism) in Photobacterium profundum (strain SS9).
